# Methyltransferase-like protein 6 (METTL6, UniProt Q8TCB7)

Organism: Homo sapiens
EC: 2.1.1.-

## Function
Probable methyltransferase (By similarity).

## Reactions catalysed
Se-Adenosylselenomethionine + R => Se-Adenosylselenohomocysteine + CH3-R